N(7)-methylguanine-tRNA biosynthesis in Legionella pneumophila subsp. pneumophila (strain Philadelphia 1 / ATCC 33152 / DSM 7513)

Class: tRNA modification

Member: tRNA (guanine-N(7)-)-methyltransferase, gene trmB (lpg0481), UniProt Q5ZY91, EC 2.1.1.33
  guanosine(46) in tRNA + S-adenosyl-L-methionine = N(7)-methylguanosine(46) in tRNA + S-adenosyl-L-homocysteine [RHEA:42708]
  Function: Catalyzes the formation of N(7)-methylguanine at position 46 (m7G46) in tRNA.
  Evidence for the pathway: by sequence model
